Organism: Xanthomonas campestris pv. campestris (strain B100)

Sub-pathway: UMP from uracil
Step 1 of 1: Uracil phosphoribosyltransferase, gene upp (xcc-b100_1786), UniProt B0RRQ3, EC 2.4.2.9
  UMP + diphosphate = 5-phospho-alpha-D-ribose 1-diphosphate + uracil [RHEA:13017]
  Cofactors: Mg(2+)
  Regulation: Allosterically activated by GTP.
  Evidence for the pathway: by sequence model

Pathway: UMP biosynthesis via salvage pathway (pyrimidine metabolism) in Xanthomonas campestris pv. campestris (strain B100).
